Curated chemical-gene interactions, Comparative Toxicogenomics Database
Organism: Homo sapiens

The compound results in decreased activity of protein:
- KCNH2 (PMID 28551711)

Compound: liranaftate (MeSH C470235)
